# UNC5C
Organism: Homo sapiens
Protein name: Netrin receptor UNC5C

Receptors in cell-cell communication lists:
- FLRT1 (Leucine-rich repeat transmembrane protein FLRT1): listed by Cellinker (via LIANA), ConnectomeDB2025; inferred from the human pair; PMID 26633812
- FLRT2 (Leucine-rich repeat transmembrane protein FLRT2): listed by Cellinker (via LIANA), ConnectomeDB2025; inferred from the human pair; PMID 26633812
- FLRT3 (Leucine-rich repeat transmembrane protein FLRT3): listed by Cellinker (via LIANA), ConnectomeDB2025; inferred from the human pair; PMID 26633812